Reaction: NADP+ + 17alpha,20alpha-Dihydroxypregn-4-en-3-one <-> H+ + NADPH + 17alpha-Hydroxyprogesterone (SABIO-RK)
Pathways: Steroid hormone biosynthesis
KEGG Reaction: R03325
MetaNetX Reaction: MNXR148099
Rhea Reaction: 15859

Homo sapiens: carbonyl reductase (NADPH) (EC 1.1.1.184), CBR1 (P16152). Source: Properties and tissue distribution of mouse monomeric carbonyl reductase (PMID 9743262).
  H+ + 17alpha-Hydroxyprogesterone + NADPH => 17alpha,20alpha-Dihydroxypregn-4-en-3-one + NADP+; tissue liver
Mus musculus: carbonyl reductase (NADPH) (EC 1.1.1.184), Cbr1 (P48758). Source: Properties and tissue distribution of mouse monomeric carbonyl reductase (PMID 9743262).
  NADPH + 17alpha-Hydroxyprogesterone + H+ => NADP+ + 17alpha,20alpha-Dihydroxypregn-4-en-3-one; tissue cerebellum; Vmax 6.667e-07 mol s^-1 g^-1, concentration(NADPH) 7.5e-05 M, concentration(17alpha-Hydroxyprogesterone) 2e-05 M
Rattus norvegicus: estradiol 17beta-dehydrogenase (EC 1.1.1.62), Akr1c1 (Q3MHS3). Source: Molecular cloning of a novel type of rat cytoplasmic 17beta-hydroxysteroid dehydrogenase distinct from the type 5 isozyme (PMID 16788056).
  NADP+ + 17alpha,20alpha-Dihydroxypregn-4-en-3-one => H+ + NADPH + 17alpha-Hydroxyprogesterone; tissue liver; rate law Michaelis-Menten; recombinant; pH 7.4, 25 °C; concentration(NADP+) 0.001 M, concentration(17alpha,20alpha-Dihydroxypregn-4-en-3-one) 2e-05 M, kcat 0.0008333 s^-1
  NADPH + H+ + 17alpha-Hydroxyprogesterone => 17alpha,20alpha-Dihydroxypregn-4-en-3-one + NADP+; tissue liver; rate law Michaelis-Menten; recombinant; pH 7.4, 25 °C; kcat/Km(17alpha-Hydroxyprogesterone) 2000 M^-1 s^-1, kcat 0.1033 s^-1, concentration(NADPH) 0.0001 M, Km(17alpha-Hydroxyprogesterone) 5e-05 M
Tetrahymena pyriformis: 20alpha-hydroxysteroid dehydrogenase (EC 1.1.1.149), P35430. Source: Purification and characterization of a novel dimeric 20 alpha-hydroxysteroid dehydrogenase from Tetrahymena pyriformis (PMID 8280099).
  H+ + NADPH + 17alpha-Hydroxyprogesterone => 17alpha,20alpha-Dihydroxypregn-4-en-3-one + NADP+; rate law Michaelis-Menten; recombinant; pH 6.5, 25 °C; Vmax 0.0001165 mol s^-1 g^-1, Km(17alpha-Hydroxyprogesterone) 2.9e-06 M, concentration(NADPH) 0.0001 M, Vmax/Km(17alpha-Hydroxyprogesterone) 40.17 l g^-1 s^-1
  17alpha,20alpha-Dihydroxypregn-4-en-3-one + NADP+ => NADPH + 17alpha-Hydroxyprogesterone + H+; rate law Michaelis-Menten; recombinant; pH 10, 25 °C; Km(17alpha,20alpha-Dihydroxypregn-4-en-3-one) 1.3e-05 M, concentration(NADP+) 0.00025 M, Vmax 0.0001165 mol s^-1 g^-1, Vmax/Km(17alpha,20alpha-Dihydroxypregn-4-en-3-one) 9 l g^-1 s^-1
  H+ + 17alpha-Hydroxyprogesterone + NADPH => NADP+ + 17alpha,20alpha-Dihydroxypregn-4-en-3-one; inhibited by Barbital
  H+ + NADPH + 17alpha-Hydroxyprogesterone => NADP+ + 17alpha,20alpha-Dihydroxypregn-4-en-3-one; rate law Michaelis-Menten; recombinant; pH 7, 25 °C; Km(NADPH) 2e-07 M, concentration(17alpha-Hydroxyprogesterone) 2.5e-05 M
  NADP+ + 17alpha,20alpha-Dihydroxypregn-4-en-3-one => 17alpha-Hydroxyprogesterone + H+ + NADPH; rate law Michaelis-Menten; recombinant; pH 7, 25 °C; concentration(17alpha,20alpha-Dihydroxypregn-4-en-3-one) 2.5e-05 M, Km(NADP+) 8e-06 M
  H+ + 17alpha-Hydroxyprogesterone + NADPH => NADP+ + 17alpha,20alpha-Dihydroxypregn-4-en-3-one; inhibited by Phenobarbital
  H+ + 17alpha-Hydroxyprogesterone + NADPH => NADP+ + 17alpha,20alpha-Dihydroxypregn-4-en-3-one; inhibited by Tolrestat
  NADPH + H+ + 17alpha-Hydroxyprogesterone => 17alpha,20alpha-Dihydroxypregn-4-en-3-one + NADP+; inhibited by Imirestat
  17alpha-Hydroxyprogesterone + NADPH + H+ => 17alpha,20alpha-Dihydroxypregn-4-en-3-one + NADP+; inhibited by Quercitrin
  17alpha-Hydroxyprogesterone + H+ + NADPH => 17alpha,20alpha-Dihydroxypregn-4-en-3-one + NADP+; inhibited by Hexestrol
  H+ + NADPH + 17alpha-Hydroxyprogesterone => 17alpha,20alpha-Dihydroxypregn-4-en-3-one + NADP+; inhibited by Stilbestrol
  17alpha-Hydroxyprogesterone + H+ + NADPH => NADP+ + 17alpha,20alpha-Dihydroxypregn-4-en-3-one; inhibited by Dienestrol